Phospholipid metabolism in Ectopseudomonas mendocina (strain ymp) (Pseudomonas mendocina)

Class: Lipid metabolism

Member: Phosphate acyltransferase, gene plsX (Pmen_1626), UniProt A4XSS4, EC 2.3.1.274
  a fatty acyl-[ACP] + phosphate = an acyl phosphate + holo-[ACP] [RHEA:42292]
  Location: Cytoplasm
  Evidence for the pathway: by sequence model
